A KEGG ortholog group

Reactions catalysed:
  dTDP-4-amino-4,6-dideoxy-D-glucose + Reduced ferredoxin + Oxygen <=> dTDP-4-hydroxyamino-4,6-dideoxy-alpha-D-glucose + Oxidized ferredoxin + H2O (R11468)

Pathways:
  Polyketide sugar unit biosynthesis (map00523)
  Biosynthesis of secondary metabolites (map01110)

The ortholog described above: aminosugar N-oxygenase
KEGG ortholog K21329
Symbol: calE10
EC: 1.14.15.-

Cross-references:
  COG: COG2124

References:
  Ahlert J et al. The calicheamicin gene cluster and its iterative type I enediyne PKS. Science 297:1173-6 (2002) PMID:12183629
  Johnson HD and Thorson JS. Characterization of CalE10, the N-oxidase involved in calicheamicin hydroxyaminosugar formation. J Am Chem Soc 130:17662-3 (2008) PMID:19055330
